hsa-miR-744-3p
Mus musculus, miRTarBase

Content: experimentally tested microRNA to target interactions; genes are those of the organism named

Weak evidence from HITS-CLIP聽, PMID 24038734 (2):
Vmp1, Osbpl10
